ferulenol
Homo sapiens, Comparative Toxicogenomics Database, MeSH C092340

Ferulenol results in decreased activity of protein:
- VKORC1, VKORC1L1 (PMID 29581108)

Interactions in context:
- ferulenol inhibits the reaction [VKORC1 protein results in increased reduction of Vitamin K 1] (PMID 29581108)
- ferulenol inhibits the reaction [VKORC1L1 protein results in increased reduction of Vitamin K 1] (PMID 29581108)
